Polycystin-1 (gene PKD1, UniProt P98161, HMDBP07941, locus 16p13.3); also called Autosomal dominant polycystic kidney disease 1 protein

Organism: Homo sapiens
Location: Membrane; Multi-pass membrane protein (Potential)
General function: Involved in binding
Specific function: May be an ion-channel regulator. PKD1 and PKD2 may function through a common signaling pathway that is necessary for normal tubulogenesis. Involved in adhesive protein-protein and protein-carbohydrate interactions
Domains: PLAT (PF01477), Lectin_C (PF00059), LRRNT (PF01462), PKD (PF00801), GPS (PF01825), PKD_channel (PF08016), REJ (PF02010), WSC (PF01822)

Associated metabolites
Calcium

Gene Ontology
Component: membrane; integral to membrane; intrinsic to membrane; membrane part; cell part
Function: binding
Process: signaling; signaling pathway; cell surface receptor linked signaling pathway; g-protein coupled receptor protein signaling pathway; neuropeptide signaling pathway

References
PMID 17081983, PMID 15616553, PMID 11698076, PMID 7736581, PMID 7663510, PMID 8004675, PMID 8069919, PMID 9889186, PMID 8554072, PMID 9199561, PMID 9150733, PMID 9285784, PMID 9259200, PMID 9521593, PMID 9921908, PMID 10364515, PMID 10577909, PMID 10987650, PMID 10647901, PMID 10200984, PMID 10854095, PMID 11216660, PMID 10923040, PMID 11058904, PMID 11012875, PMID 10729710, PMID 11115377, PMID 11571556, PMID 11316854, PMID 11558899, PMID 11691639, PMID 12220456, PMID 11857740, PMID 12007219, PMID 12070253, PMID 11967008, PMID 11773467, PMID 12842373, PMID 15772804, PMID 18837007